Nitrotoluene degradation (pathway)

ModelSEED model template for archaea, version 6. Each reaction is followed by the functional roles that bring it into a model.

2 NADPH + 2 H+ + Trinitrotoluene <=> H2O + 2 NADP + 4-Hydroxylamino-2,6-dinitrotoluene (rxn07804; gapfilling)
2 NADPH + 2 H+ + 4-Hydroxylamino-2,6-dinitrotoluene <=> H2O + 2 NADP + 2,4-Dihydroxylamino-6-nitrotoluene (rxn07805; conditional)
NADPH + H+ + 2,4-Dihydroxylamino-6-nitrotoluene <=> H2O + NADP + 4-Amino-2-hydroxylamino-6-nitrotoluene (rxn07806; conditional)
2 NADH + 2 H+ + Trinitrotoluene <=> H2O + 2 NAD + 4-Hydroxylamino-2,6-dinitrotoluene (rxn07807; gapfilling)
NADH + H+ + 4-Hydroxylamino-2,6-dinitrotoluene <=> H2O + NAD + 4-Amino-2,6-dinitrotoluene (rxn07808; conditional)
3 NADH + 3 H+ + 4-Amino-2,6-dinitrotoluene <=> 2 H2O + 3 NAD + 2,4-Diamino-6-nitrotoluene (rxn07836; conditional)
Acetyl-CoA + 2,4-Diamino-6-nitrotoluene => CoA + 4-Acetamido-2-amino-6-nitrotoluene (rxn07826; conditional)
2 NADH + 2 H+ + Trinitrotoluene <=> H2O + 2 NAD + 2-Hydroxylamino-4,6-dinitrotoluene (rxn07832; gapfilling)
NADH + H+ + 2-Hydroxylamino-4,6-dinitrotoluene <=> H2O + NAD + 2-Amino-4,6-dinitrotoluene (rxn07833; conditional)
3 NADH + 3 H+ + 2-Amino-4,6-dinitrotoluene <=> 2 H2O + 3 NAD + 2,6-Diamino-4-nitrotoluene (rxn07834; conditional)
NADPH + H+ + 4-Hydroxylamino-2,6-dinitrotoluene <=> H2O + NADP + 4-Amino-2,6-dinitrotoluene (rxn07809; conditional)
2 NADH + 2 H+ + 4-Amino-2,6-dinitrotoluene <=> H2O + 2 NAD + 4-Amino-2-hydroxylamino-6-nitrotoluene (rxn07837; conditional)
3 NADH + 3 H+ + 2-Amino-4,6-dinitrotoluene <=> 2 H2O + 3 NAD + 2,4-Diamino-6-nitrotoluene (rxn07835; conditional)
2,4-Dihydroxylamino-6-nitrotoluene <=> 4-Amino-6-hydroxylamino-3-methyl-2-nitrophenol (rxn07838; gapfilling)
O2 + 4 4-Hydroxylamino-2,6-dinitrotoluene => 4 H2O + 2 2,2',6,6'-Tetranitro-4,4'-azoxytoluene (rxn11690; gapfilling)
O2 + 2 4-Hydroxylamino-2,6-dinitrotoluene + 2 2-Hydroxylamino-4,6-dinitrotoluene => 4 H2O + 2 2,4',6,6'-Tetranitro-2',4-azoxytoluene (rxn11691; gapfilling)
O2 + 4 2-Hydroxylamino-4,6-dinitrotoluene => 4 H2O + 2 4,4',6,6'-Tetranitro-2,2'-azoxytoluene (rxn11692; gapfilling)